perhydroxyl radical
organism not stated, Comparative Toxicogenomics Database, MeSH C049375

Effects on cell and tissue processes:
- [3,5-dihydroxy-4'-methoxystilbene results in increased cell redox homeostasis] which results in decreased abundance of perhydroxyl radical (PMID 27159630)
- [6-hydroxy-2,5,7,8-tetramethylchroman-2-carboxylic acid results in increased cell redox homeostasis] which results in decreased abundance of perhydroxyl radical (PMID 27159630)
- [Resveratrol analog results in increased cell redox homeostasis] which results in decreased abundance of perhydroxyl radical (PMID 27159630)
- [Resveratrol results in increased cell redox homeostasis] which results in decreased abundance of perhydroxyl radical (PMID 27159630)
